Glutaredoxin-2 (grxB, b1064, UniProt P0AC59); also called Grx2

Organism: Escherichia coli K-12 MG1655
General function: Involved in protein binding
Specific function: Involved in reducing some disulfides in a coupled system with glutathione reductase. Does not act as hydrogen donor for ribonucleotide reductase

Reactions
glutaredoxin + Uridine 5'-diphosphate => dUDP + glutaredoxin + Water
Guanosine diphosphate + glutaredoxin => dGDP + glutaredoxin + Water
CDP + glutaredoxin => dCDP + glutaredoxin + Water
ADP + glutaredoxin => dADP + glutaredoxin + Water
glutaredoxin + 2 Glutathione => glutaredoxin + Glutathione disulfide

Metabolites
Adenosine 3',5'-diphosphate; ADP; Arsenate; Arsenite; CDP; dADP; dCDP; dGDP; dUDP; Glutathione; Glutathione disulfide; Guanosine diphosphate; Hydrogen ion; Phosphoadenosine phosphosulfate; Sulfite; Uridine 5'-diphosphate; Water

Gene Ontology
Function: catalytic activity; disulfide oxidoreductase activity; electron carrier activity; oxidoreductase activity; oxidoreductase activity, acting on a sulfur group of donors; protein disulfide oxidoreductase activity
Process: cell redox homeostasis; cellular homeostasis; cellular process

References
PMID 7937896, PMID 9278503, PMID 16738553, PMID 8905232, PMID 9111025